Organism: Homo sapiens

Complexes listed under this subunit:
[this subunit] x2 [PDB; PDB:6fpy, PDB:6fpz]

Subunit: ITIH1